GMP biosynthesis in Shigella flexneri serotype 5b (strain 8401)

Class: Purine metabolism

Sub-pathway: GMP from XMP (L-Gln route)
Step 1 of 1: GMP synthase [glutamine-hydrolyzing], gene guaA (SFV_2554), UniProt Q0T212, EC 6.3.5.2
  XMP + L-glutamine + ATP + H2O = GMP + L-glutamate + AMP + diphosphate + 2 H(+) [RHEA:11680]
  Function: Catalyzes the synthesis of GMP from XMP.
  Evidence for the pathway: by sequence model
